GDP-D-perosamine biosynthesis

Organisms with evidence: Escherichia coli str. K-12 substr. MG1655, Pseudomonas aeruginosa, Streptomyces sp. FR-008, Vibrio cholerae O1, Arabidopsis thaliana, Aggregatibacter actinomycetemcomitans, Aneurinibacillus thermoaerophilus
Source: MetaCyc

Identifier: PWY-5739
Synonyms: GDP-α-D-perosamine biosynthesis
Pathway class: GDP-sugar Biosynthesis
Part of: superpathway of GDP-mannose-derived O-antigen building blocks biosynthesis
Expected taxonomic range: Bacteria
Key reactions: GDP-perosamine synthase

Steps:
1. GDP-α-D-mannose => GDP-4-dehydro-α-D-rhamnose + H2O (EC 4.2.1.47; GDPMANDEHYDRA-RXN)
   enzyme: GDP-mannose 4,6-dehydratase [Escherichia coli], encoded by gmd (b2053); cofactors: NADP+; activated by Mg2+, Ca2+; inhibited by GDP-L-fucose (competitive), p-chloromercuriphenylsulfonate, GDP-α-D-glucose; located in cytosol
   enzyme: GDP-D-mannose dehydratase, gene not recorded; cofactors: NADP+
   enzyme: GDP-D-mannose 4,6-dehydratase [Pseudomonas aeruginosa], encoded by gmd (PA5453); cofactors: NAD(P)H
   enzyme: GDP-mannose 4,6-dehydratase [Streptomyces sp. FR-008], encoded by fscMIII (Q6W5P5)
   enzyme: GDP-D-mannose 4,6-dehydratase [Vibrio cholerae], encoded by rfbD (VC_0243)
   enzyme: GDP-mannose 4,6-dehydratase [Arabidopsis thaliana], encoded by MUR1 (At3g51160); cofactors: NADPH
   enzyme: GDP-α-D-mannose 4,6-dehydratase [Aggregatibacter actinomycetemcomitans], encoded by gmd (Q9JRN5)
   enzyme: GDP-mannose 4,6-dehydratase [Aneurinibacillus thermoaerophilus], encoded by gmd
2. GDP-4-dehydro-α-D-rhamnose + L-glutamate <=> GDP-α-D-perosamine + 2-oxoglutarate (EC 2.6.1.102; RXN-8953)
   enzyme: GDP-4-dehydro-6-deoxy-D-mannose-4-aminotransferase [Vibrio cholerae], encoded by rfbE (Q06953); cofactors: pyridoxal 5'-phosphate; activated by Mg2+ (allosteric)

Genes (5): gmd, fscMIII, rfbD, MUR1, rfbE
